# hsa-miR-1306-3p

Organism: Homo sapiens
Source: miRTarBase
Content: experimentally tested microRNA to target interactions; genes are those of the organism named

Weak evidence from HITS-CLIP, PMID 23824327 (7):
CDK4, CXCR2, ERVMER34-1, H2BC5, PCBD2, POLR1G, TOMM40

Weak evidence from HITS-CLIP, PMID 27418678 (1):
SEPTIN6

Weak evidence from PAR-CLIP, PMID 20371350 (3):
- ZNF425 (zinc finger protein 425)
- ZNF322P1 (zinc finger protein 322 pseudogene 1)
- TRIB1 (tribbles pseudokinase 1)

Weak evidence from PAR-CLIP, PMID 23592263 (1):
HSPA6
